Pathway figure: Interaction network of genes differentially expressed in response to glatiramer acetate (GA)
Paper: Glatiramer acetate treatment effects on gene expression in monocytes of multiple sclerosis patients. Madhan Thamilarasan, et al. J Neuroinflammation. 2013;10:126-126. PMC3852967, F3
Candidate Homo sapiens genes, from OCR of the figure and alias matching: CYP2D6, XCL1, IL27, DNM1, NOTCH4, CYP2C19, CXCL10, ITGAV, IL2RG, REG1A, PPBP, ICAM2, CXCL9, CD34, HCST, VCAM1, IL21, IL18, PTPRC, TRAF2, TIE1, CD38, TNFSF14, PTPRCAP, GHRH, OXT, POMC, SLC5A5, ADAM3A, ADCY6, AGRP, DEFA4, PAM, AIF1, IGFBP1, ELN, DLK1

Caption: Interaction network of genes differentially expressed in response to glatiramer acetate (GA). A gene interaction network was retrieved for the 463 filtered genes using the Pathway Studio software. The software delivered a network of 41 genes (= nodes) with 59 interactions (= edges) between them. The other genes with no interaction are not shown in the figure. Edges are represented in different ways in the network. An arrow (→) means positive effect (n = 43), a 'T’ (┤) means negative effect (inhibition, n = 14) and a line (─) means binding (n = 2). The seven nodes, which are highlighted in dark green, are involved in the regulation of many other genes and thus may play an important role in the molecular mechanisms of action of GA. The network is available as a Cytoscape session file from the authors upon request.
